Organism: Pseudomonas putida (Arthrobacter siderocapsulatus)

Sub-pathway: benzoate from (R)-mandelate
Step 1 of 4: Mandelate racemase, gene mdlA, UniProt P11444, EC 5.1.2.2
  (S)-mandelate = (R)-mandelate [RHEA:13945] PMID:1909893, PMID:7893689, PMID:7893690
  Cofactors: Mg(2+)
  Evidence for the pathway: curator inference
Step 2 of 4: (S)-mandelate dehydrogenase, gene mdlB, UniProt P20932, EC 1.1.99.31
  (S)-mandelate + A => phenylglyoxylate + AH2 [RHEA:15749] PMID:10493804, PMID:19465768
  Cofactors: FMN
  Location: Cell inner membrane
  Evidence for the pathway: curator inference (PMID:2271624)
Step 3 of 4: Benzoylformate decarboxylase, gene mdlC, UniProt P20906, EC 4.1.1.7
  phenylglyoxylate + H(+) = benzaldehyde + CO2 [RHEA:23368]
  Cofactors: Ca(2+), thiamine diphosphate, Mg(2+)
Step 4 of 4: NAD(P)-dependent benzaldehyde dehydrogenase, gene mdlD, UniProt Q84DC3, EC 1.2.1.28, 1.2.1.7
  benzaldehyde + NAD(+) + H2O = benzoate + NADH + 2 H(+) [RHEA:11840]
  benzaldehyde + NADP(+) + H2O = benzoate + NADPH + 2 H(+) [RHEA:21660]

Pathway: (R)-mandelate degradation (aromatic compound metabolism) in Pseudomonas putida (Arthrobacter siderocapsulatus).
